EC 2.1.1.72: site-specific DNA-methyltransferase (adenine-specific)

Other names: modification methylase, restriction-modification system; N-6 adenine-specific DNA methylase
Class: Transferases (EC 2.-.-.-) > Transferring one-carbon groups (EC 2.1.-.-) > Methyltransferases (EC 2.1.1.-)
Reaction catalysed:
- a 2'-deoxyadenosine in DNA + S-adenosyl-L-methionine = an N(6)-methyl-2'-deoxyadenosine in DNA + S-adenosyl-L-homocysteine + H(+)
Rhea reactions: a 2'-deoxyadenosine in DNA + S-adenosyl-L-methionine = an N(6)-methyl-2'-deoxyadenosine in DNA + S-adenosyl-L-homocysteine + H(+) (RHEA:15197)
Comments:
- This is a large group of enzymes, most of which form so-called 'restriction-modification systems', with nucleases that possess similar site specificity (the nucleases are listed as either EC 3.1.21.3, EC 3.1.21.4 and EC 3.1.21.5).
- See the REBASE database for a complete list of these enzymes: http://rebase.neb.com/rebase/
Cofactors recorded on its proteins: Mg(2+) (2), Ca(2+) (1)

Swiss-Prot proteins (108 in 75 organisms):
- Acinetobacter calcoaceticus: accIM (P25201)
- Aneurinibacillus aneurinilyticus (Bacillus aneurinolyticus): banIIIM (P22772)
- Azospirillum brasilense: abrIM (P58284)
- Bacillus cereus (strain H3081.97): pglX (P0DUF3)
- Bacillus subtilis: hsdBM (P33563)
- Bacillus subtilis (strain 168): dnmA (O31504)
- Bacteroides thetaiotaomicron (strain ATCC 29148 / DSM 2079 / JCM 5827 / CCUG 10774 / NCTC 10582 / VPI-5482 / E50): hsdM (Q89Z59)
- Brucella abortus (strain 2308): ccrM (Q2YMK2)
- Brucella abortus (strain S19): ccrM (B2S9Y5)
- Brucella abortus biovar 1 (strain 9-941): ccrM (P0C116)
- Brucella anthropi (strain ATCC 49188 / DSM 6882 / CCUG 24695 / JCM 21032 / LMG 3331 / NBRC 15819 / NCTC 12168 / Alc 37) (Ochrobactrum anthropi): ccrM (A6WWI2)
- Brucella canis (strain ATCC 23365 / NCTC 10854 / RM-666): ccrM (A9M916)
- Brucella melitensis biotype 1 (strain ATCC 23456 / CCUG 17765 / NCTC 10094 / 16M): ccrM (Q8YFS6)
- Brucella ovis (strain ATCC 25840 / 63/290 / NCTC 10512): ccrM (A5VP58)
- Brucella suis (strain ATCC 23445 / NCTC 10510): ccrM (B0CKH7)
- Brucella suis biovar 1 (strain 1330): ccrM (Q8G242)
- Caenorhabditis elegans: damt-1 (Q09956)
- Caulobacter vibrioides (strain ATCC 19089 / CIP 103742 / CB 15) (Caulobacter crescentus): ccrMIM (P0CAW2)
- Caulobacter vibrioides (strain NA1000 / CB15N) (Caulobacter crescentus): ccrMIM (B8GZ33)
- Cereibacter sphaeroides (Rhodobacter sphaeroides): rsrIM (P14751)
- Enterobacter cloacae: ecaIM (P14827)
- Enterobacteria phage T2 (Bacteriophage T2): DAM (P12427)
- Enterobacteria phage T4 (Bacteriophage T4): DAM (P04392)
- Escherichia coli: dam (P21311), eco57IBM (P25240), ecoRIM (P00472), ecoRVM (P04393), hsdM (P10484), hsdM (Q47282), hsdM (Q47163), eco57IR (P25239), mod (P12364)
- Escherichia coli (strain K12): dam (P0AEE8), hsdM (P08957), yhdJ (P28638)
- Escherichia coli O157:H7: dam (P0AEE9)
- Escherichia coli O9:H4 (strain HS): pglX (P0DUF9)
- Escherichia phage P1 (Bacteriophage P1): dmt (Q71TL0), mod (P08763)
- Escherichia phage T1 (Bacteriophage T1): M.T1 (Q38156)
- Geobacillus stearothermophilus (Bacillus stearothermophilus): bseCIM (P43423), bstVIM (P43422)
- Haemophilus influenzae: hinfIM (P20590), hincIIM (P17744)
- Haemophilus influenzae (strain ATCC 51907 / DSM 11121 / KW20 / Rd): dam (P44431), hindIIIM (P43871), hindIIM (P44414), hsdM (Q57168), mod (P71366)
- Haemophilus parahaemolyticus: hhaIIM (P00473), hphIBM (P50193)
- Haemophilus parainfluenzae: hpaIM (P29538)
- Haemophilus phage HP1 (strain HP1c1) (Bacteriophage HP1): P51715
- Heyndrickxia coagulans (Weizmannia coagulans): bcgIA (Q07605)
- Homo sapiens (Human): METTL4 (Q8N3J2)
- Klebsiella pneumoniae: kpnIM (P25238)
- Lacticaseibacillus casei (strain Zhang) (Lactobacillus casei): pglX (P0DQP1)
- Lactococcus lactis subsp. cremoris (Streptococcus cremoris): llaDCHIA (P50179), llaDCHIB (P50178)
- Lactococcus lactis subsp. lactis (Streptococcus lactis): llaIM (P35516)
- Methanocaldococcus jannaschii (strain ATCC 43067 / DSM 2661 / JAL-1 / JCM 10045 / NBRC 100440) (Methanococcus jannaschii): mjaIIIM (Q58015), mjaIVMP (Q58724), MJ0132 (Q57596), MJ1220 (Q58617), MJECL42 (Q60297), MJECS02 (Q60301)
- Microbacterium ammoniaphilum: mamIM (P50190)
- Moraxella bovis: mboIAM (P34720), mboIBM (P34721), mboIIM (P23192)
- Mus musculus (Mouse): Mettl4 (Q3U034)
- Mycoplasma sp: munIM (P43641)
- Mycoplasmoides genitalium (strain ATCC 33530 / DSM 19775 / NCTC 10195 / G37) (Mycoplasma genitalium): MG184 (Q49400)
- Mycoplasmoides pneumoniae (strain ATCC 29342 / M129 / Subtype 1) (Mycoplasma pneumoniae): mte1 (Q50290), MPN_342 (P75436), MPN_108 (P75561), MPN_111 (P75451)
- Natrialba phage PhiCh1 (Bacteriophage Phi-Ch1): PhiCh1_450 (Q9T1P2)
- Neisseria lactamica: nlaIIIM (P24582)
- Paramecium bursaria Chlorella virus 1 (PBCV-1): CVIAIIM (P31118)
- Paramecium bursaria Chlorella virus NC1A (PBCV-NC1A): CVIBIM (Q01511), CVIBIIIM (P10835)
- Paramecium bursaria Chlorella virus XZ-6E (PBCV-XZ-6E): CVIRIM (P52284)
- Planomicrobium okeanokoites (Planococcus okeanokoites) (Flavobacterium okeanokoites): fokIM (P14871)
- Providencia stuartii: pstIM (P00474)
- Pseudomonas aeruginosa: paeR7IM (P05103)
- Rhizobium meliloti (strain 1021) (Ensifer meliloti) (Sinorhizobium meliloti): smeIM (O30569)
- Rhodococcus hoagii (Prescottella equi): ceqIM (P42828)
- Salmonella potsdam: hsdM (P07989)
- Salmonella typhi: dam (P0A292)
- Salmonella typhimurium: dam (P0DMP4)
- Salmonella typhimurium (strain LT2 / SGSC1412 / ATCC 700720): dam (P0DMP3), hsdM (P40813), mod (P40814)
- Serratia marcescens: dam (P45454)
- Streptococcus pneumoniae: dpnM (P04043), dpnA (P09358)
- Streptococcus sanguinis: stsIM (P29347)
- Streptomyces albus G: salIM (Q53609)
- Streptomyces coelicolor (strain ATCC BAA-471 / A3(2) / M145): pglX (Q8CJM2)
- Thermus aquaticus: taqIM (P14385)
- Thermus thermophilus (strain ATCC 27634 / DSM 579 / HB8): tthHB8IM (P29749)
- Treponema pallidum (strain DSM 117211 / Nichols): dam (O33844)
- Vibrio cholerae serotype O1 (strain ATCC 39315 / El Tor Inaba N16961): dam (P0C6Q8)
- Vibrio cholerae serotype O1 (strain ATCC 39541 / Classical Ogawa 395 / O395): dam (A5F520)
- Vibrio sp. (strain 343): vspIM (Q03055)
- Xanthomonas campestris pv. amaranthicola: xamIM (P96188)
- Xanthomonas vasicola: Q9KVZ8
